Pathway: protoheme biosynthesis
Organism: Neisseria gonorrhoeae (strain ATCC 700825 / FA 1090)

Class: Porphyrin-containing compound metabolism

Sub-pathway: protoheme from protoporphyrin-IX
Step 1 of 1: Ferrochelatase, gene hemH (NGO_0293), UniProt Q5F9U6, EC 4.98.1.1
  heme b + 2 H(+) = protoporphyrin IX + Fe(2+) [RHEA:22584]
  Location: Cytoplasm
  Function: Catalyzes the ferrous insertion into protoporphyrin IX.
  Evidence for the pathway: by sequence model
